nonylphenol
Poecilia reticulata, Comparative Toxicogenomics Database, MeSH C025256

Nonylphenol results in increased activity of protein:
- ESR1 (PMID 24689804)
